L-methionine biosynthesis via salvage pathway in Pseudomonas putida (strain W619)

Class: Amino-acid biosynthesis

Sub-pathway: L-methionine from S-methyl-5-thio-alpha-D-ribose 1-phosphate
Step 1 of 6: Methylthioribose-1-phosphate isomerase, gene mtnA (PputW619_1373), UniProt B1J5G5, EC 5.3.1.23
  5-(methylsulfanyl)-alpha-D-ribose 1-phosphate = 5-(methylsulfanyl)-D-ribulose 1-phosphate [RHEA:19989]
  Function: Catalyzes the interconversion of methylthioribose-1-phosphate (MTR-1-P) into methylthioribulose-1-phosphate (MTRu-1-P).
  Evidence for the pathway: by sequence model
